# ZntR regulon

Organism: Stenotrophomonas maltophilia K279a
Source: RegPrecise 3
Regulator type: Transcription factor
Regulation mode: activator
Size: 1 genes in 1 operons
Method: comparative genomics reconstruction; positions are relative to the first gene's start codon

Regulated operons:
Operon zntR
  Site: ACTCTCGACCAGACTCCAGGCT at -57 (score 5)
  zntR (Smlt2949): Zinc resistance ranscriptional regulator, MerR family

Biological process: Zinc resistance
Effector: Zinc ion, (Zn2+)
Regulator family: MerR
Regulator locus tag: Smlt2949
Regulog: ZntR - Xanthomonadales
